Pathway: L-methionine biosynthesis via de novo pathway
Organism: Coxiella burnetii (strain RSA 331 / Henzerling II)

Class: Amino-acid biosynthesis

Sub-pathway: L-methionine from L-homocysteine (MetE route)
Step 1 of 1: 5-methyltetrahydropteroyltriglutamate--homocysteine methyltransferase, gene metE (COXBURSA331_A0035), UniProt A9N9C7, EC 2.1.1.14
  5-methyltetrahydropteroyltri-L-glutamate + L-homocysteine = tetrahydropteroyltri-L-glutamate + L-methionine [RHEA:21196]
  Cofactors: Zn(2+)
  Evidence for the pathway: by sequence model
